Ortholog: DNA processing protein
KEGG ortholog K04096
Symbol: smf

## Functional classification
  KEGG Orthology (KO) > Not Included in Pathway or Brite > Unclassified: genetic information processing > Replication and repair

## Genes in model organisms
  Escherichia coli K-12 MG1655: smf
  Bacillus subtilis subsp. subtilis 168: dprA
  Mycobacterium tuberculosis H37Rv: Rv2896c
  Pseudomonas aeruginosa PAO1: PA0021
  Synechocystis sp. PCC 6803: slr1197

## Cross-references
  COG: COG0758

## References
  Karudapuram S et al. DNA sequence and characterization of Haemophilus influenzae dprA+, a gene required for chromosomal but not plasmid DNA transformation. J Bacteriol 177:3235-40 (1995) PMID:7768823
